EC 2.7.1.145: deoxynucleoside kinase (BRENDA) (part 3 of 4)
Reaction: ATP + 2'-deoxynucleoside = ADP + 2'-deoxynucleoside 5'-phosphate
Variants in Drosophila melanogaster: I29H (site-directed mutagenesis, active site mutant, altered substrate specificity compared to the wild-type enzyme) [Solaroli 2003]; I29H/F114Y (site-directed mutagenesis, active site mutant, inactive mutant) [Solaroli 2003]; N28P (site-directed mutagenesis, active site mutant, inactive mutant) [Solaroli 2003]; N28P/I29H (site-directed mutagenesis, active site mutant, inactive mutant) [Solaroli 2003]; N28P/I29H/F114Y (site-directed mutagenesis, active site mutant, inactive mutant) [Solaroli 2003]; Q81D (site-directed mutagenesis, active site mutant, inactive mutant) [Solaroli 2003]; Q81N (site-directed mutagenesis, active site mutant, altered substrate specificity compared to the wild-type enzyme) [Solaroli 2003]; expression of the enzyme in enzyme-deficient Escherichia coli strain KY895 confers resistnce against 3'-azido-2',3'-didehydro-3'-deoxythymidine at more than 0.1 mM [Welin 2005]; N45D (site-directed mutagenesis, decreased activity with natural substrates) [Welin 2005]; N45D/N64D (decreased activity with natural substrates, decreased feedback inhibition by dTTP compared to the wild-type enzyme) [Welin 2005]; N64D (site-directed mutagenesis, highly decreased activity with natural substrates, decreased feedback inhibition by dTTP compared to the wild-type enzyme) [Welin 2005]; M88R (site-directed mutagenesis of the full length enzyme and of the DELTA20 N-terminally truncated enzyme, highly increased Km for acceptor substrates, altered substrate specificity compared to the wild-type enzyme) [Solaroli 2004]; V84A/M88R (site-directed mutagenesis of the full length enzyme and of the DELTA20 N-terminally truncated enzyme, highly increased Km for acceptor substrates, altered substrate specificity compared to the wild-type enzyme) [Solaroli 2004]; V84A/M88R/A110D (site-directed mutagenesis of the full length enzyme and of the DELTA20 N-terminally truncated enzyme, highly increased Km for acceptor substrates, altered substrate specificity compared to the wild-type enzyme) [Solaroli 2004]; E52D (markedly decreased kcat) [Egeblad-Welin 2007]; E52H (markedly decreased kcat) [Egeblad-Welin 2007]; E52Q (inactive mutant protein) [Egeblad-Welin 2007]; Q81N (mutation shows a 200fold and 100fold increase in Km. kcat is decreased 5fold and 2fold for dThd and dCyd) [Egeblad-Welin 2007]; R105H (markedly decreased kcat) [Egeblad-Welin 2007]; R105K (inactive mutant protein) [Egeblad-Welin 2007]; Y70W (mutant enzyme loses activity towards purines. Negative cooperativity towards dThd and dCyd is observed) [Egeblad-Welin 2007]
Variants in Drosophila melanogaster: creation of mutants with increased specificity for several nucleoside analogs. The mutants have a reduced ability to phosphorylate pyrimidines, while the ability to phosphorylate purine analogs is relatively similar to the wild-type enzyme [Knecht 2007]; N45D/N64D (enhanced cytotoxicity for parimidine analogs especially azidothymidine) [Knecht 2007]; construction of libraries of hybrid enzymes by non-homologous recombination of the pyrimidinespecific human thymidine kinase 2 and the broad-specificity dNK from Drosophila melanogaster. Identification of chimeras that phosphorylate nucleoside analogs with higher activity than either parental enzyme, and that possess new activity towards the anti-HIV prodrug 2',3'-didehydro-3'-deoxythymidine [Gerth 2007]; engineering of multisubstrate nucleoside kinase targeted to the mitochondrial matrix and expression in thymidine kinase-1 deficient osteosarcoma cell line. Although the total deoxythymidine phosphorylation activity is similar in cells expressing multisubstrate nullceoside kinase in the nucleus or in the mitochondria, the cells expressing the enzyme in the mitochondria show higher sensitivity to the antiproliferative activity of pyrimidine nucleoside analogs, such as (E)-5-(2-bromovinyl)-2-deoxyuridine, 5-bromo-2-deoxyuridine, and 5-fluoro-2-deoxyuridine. Cells expressing the mitochondrial enzyme have an increased incorporation of [3H]dThd into DNA, due to a higher [3H]dTTP specific activity of the total dTTP pool in the cells in which the enzyme is targeted to the mitochondria [Solaroli 2007]; enzyme DmdNK is adsorbed on a solid ion exchange support (bearing primary amino groups) achieving an expressed activity of over 98%. Upon cross-linking with aldehyde dextran, the expressed activity is 30-40%, both biocatalysts (adsorbed or cross-linked) are stable at pH 10.0 and room temperature for 24 h with about 70% of retained activity. Optimization of the reaction conditions to 50 mM ammonium acetate, a substrate/ATP ratio of 1:1.25, 2 mM MgCl2, 37°C, pH 8.0, results in conversions of up to 90% [Serra 2014]; Q81E (the mutant enzyme shows higher phosphorylating activity with 6-amino-5-nitro-3-(1'-beta-D-2'-deoxyribofuranosyl)-2(1H)-pyridone as compared to the wild type enzyme) [Chen 2017]
Subunits in Drosophila melanogaster: monomer (1 * 29000, SDS-PAGE) [Munch-Petersen 1998a, Munch-Petersen 2000]; monomer (1 * 30000, SDS-PAGE) [Munch-Petersen 1998b]; monomer (1 * 29000, calculation from nucleotide sequence) [Johansson 1999]; x * 60000, about, recombinant wild-type and mutant GFP-fusion protein, SDS-PAGE [Zheng 2001]; dimer [Eriksson 2002]; ternary and quarternary structure analysis, overview [Eriksson 2002]; dimer (2 * 29100, recombinant full length enzyme, SDS-PAGE, 2 * 26900, recombinant N-terminally truncated enzyme, SDS-PAGE) [Knecht 2002b]; x * about 30000, SDS-PAGE [Sun 2018]
Molecular weight in Drosophila melanogaster: 29000 Da (1 * 29000, SDS-PAGE) [Munch-Petersen 1998a, Munch-Petersen 2000]; 30000 Da (gel filtration) [Munch-Petersen 1998a]; 30000 Da (1 * 30000, SDS-PAGE) [Munch-Petersen 1998b]; 33000 Da (gel filtration) [Munch-Petersen 1998b]; 29000 Da (1 * 29000, calculation from nucleotide sequence) [Johansson 1999]; 60000 Da (x * 60000, about, recombinant wild-type and mutant GFP-fusion protein, SDS-PAGE) [Zheng 2001]; 26900 Da (2 * 29100, recombinant full length enzyme, SDS-PAGE, 2 * 26900, recombinant N-terminally truncated enzyme, SDS-PAGE) [Knecht 2002b]; 29100 Da (2 * 29100, recombinant full length enzyme, SDS-PAGE, 2 * 26900, recombinant N-terminally truncated enzyme, SDS-PAGE) [Knecht 2002b]; 44600 Da (recombinant N-terminally truncated enzyme, gel filtration) [Knecht 2002b]; 48500 Da (recombinant full length enzyme, gel filtration) [Knecht 2002b]; 49000 Da (recombinant N-terminally truncated enzyme, native PAGE) [Knecht 2002b]; 57700 Da (recombinant full length enzyme, native PAGE) [Knecht 2002b]
pH optimum in Drosophila melanogaster: 7.6 (assay at) [Solaroli 2003, Solaroli 2004]; 8 (immobilized enzyme) [Serra 2014]
Temperature optimum in Drosophila melanogaster: 40-60 °C [Munch-Petersen 1998b]; 37 °C (assay at) [Solaroli 2003, Solaroli 2004]; 37 °C (immobilized enzyme) [Serra 2014]; 37 assay at [Kamiya 2016]
Stability in Drosophila melanogaster: ATP stabilizes the enzyme structure [Johansson 2001]
Crystal structure in Drosophila melanogaster: purified recombinant enzyme in complex with dT and dTPP, hanging drop vapour diffusion method, enzyme solution containing 5-10 mg/ml protein, 5 mM dT or dTTP, is mixed in equal volumes with cyrstallization solution containing 0.1 M MES, pH 6.5, 0.2 M ammonium sulfate, 18-22% w/v PEG 5000 monomethylether, and 5-10% w/v PEG 400, 3-5 days, 14°C, X-ray diffraction structure determination and analysis at 2.4-2.5 A resolution [Mikkelsen 2003]; purified recombinant mutant N64D in complex with dT or dTTP, counter diffusion and vapour diffusion methods, 20 mg/ml enzyme with 10 mM dT, is mixed with cyrstallization solution containing 0.15 M MES, pH 6.5, 0.3 M lithium sulfate, and 27,5% w/v PEG 2000 monomethylether, or 10 mg/ml enzyme with 5 mM dTTP is mixed with 0.1 M MES, pH 6.5, 0.16 M lithium sulfate, and 25% v/v PEG 2000 monomethylether, 2 weeks, 15°C, X-ray diffraction structure determination and analysis at 3.1 A and 2.2 A resolution, respectively [Welin 2005]; purified recombinant enzyme, hanging drop vapour diffusion method, enzyme solution containing 10 mg/ml protein and 10 mM deoxycytidine, mixed with an equal volume of cyrstallization solution containing 0.1 M MES, pH 6.5, 0.2 M ammonium sulfate, 20% w/v PEG 5000, and 8-10% v/v PEG 400, X-ray diffraction structure determination and analysis at 2.6 A resolution, molecular replacement method [Johansson 2001]; crystals of a C-terminally truncated (D20) recombinant Dm-dNK mutant E52D are grown using the vapour diffusion method by hanging drop geometry. The E52D mutant is crystallized with its feedback inhibitor dTTP. The backbone conformation remains unchanged, and coordination between D52 and the dTTPMg complex is observed [Egeblad-Welin 2007]; in complex with floxuridine, brivudine, zidovudine, zalcitabine, or dCTP or dGTP with resolution of 2.2-2.9 A. dCTP and dGTP bind with the base in the substrate site, similarly to feedback inhibitor dTTP. Contrary to nucleoside analogs, dGTP adopts a syn conformation [Mikkelsen 2008]; truncated dNK lacking the last 20 amino acid residues in complex with gemcitabine, hanging drop vapor diffusion method, using 0.1 M MES pH 6.5, 0.2 M lithium sulfate and 26% (w/v) mPEG2000 [Knecht 2009]; crystal structure determination, PDB IDs 1OE0, 1OT3, 1J90, 1ZM7, 1ZMX, 2JCS, 2VP0, 2VP2, 2VP4, 2VP, 2VP6, 2VP9, 2VPP, 2VQ, and 2JJ8 [Slot Christiansen 2015]
Cloning in Drosophila melanogaster: expression in Escherichia coli [Johansson 1999, Munch-Petersen 2000, Knecht 2007]; wild-type and truncated enzyme forms with removal of 10, 20 or 30 C-terminal amino acids, expression as a fusion protein with glutathione S-transferase [Munch-Petersen 2000]; wild-type and mutant enzymes, expression in Escherichia coli [Balzarini 2000]; overexpression of wild-type and mutant enzyme fused to GFP in cancer cell lines in the nucleus and cytosol, respectively [Zheng 2001]; DNA and amino acid sequence determination and analysis, gene is located on chromosome 3 at position 91D-91E, expression of wild-type and mutant enzymes in Escherichia coli TK-deficient strain KY895 [Eriksson 2002]; expression of wild-type and mutant enzymes in Escherichia coli strain BL21 as C-terminally His8-tagged proteins [Knecht 2002a]; expression of wild-type and mutant enzymes in Escherichia coli as GST-fusion proteins [Solaroli 2003]; expression of the wild-type and mutant enzymes in enzyme-deficient Escherichia coli strain KY895 [Welin 2005]; DNA and amino acid sequence determination and analysis, phylogenetic analysis, expression of wild-type and as C-terminally His8-tagged protein in Escherichia coli strain BL21 [Knecht 2002b]; expression of wild-type and mutant enzymes as glutathione-S-transferase fusion proteins in Escherichia coli [Solaroli 2004]; gemcitabine resistance due to deoxycytidine kinase deficiency can be reverted by fruitfly deoxynucleoside kinase, DmdNK, in human uterine sarcoma cells [Jordheim 2006]; expression in a thymidine kinase 1-deficient osteosarcoma cell line. Mitochondrial targeting of Dm-dNK facilitates nucleoside and nucleoside analog phosphorylation and could be used as a strategy to enhance the efficacy of nucleoside analog phosphorylation and concomitantly their cytostatic potential [Solaroli 2007]; expression in osteosarcoma cell line [Solaroli 2007]; deoxynucleoside kinase gene is introduced into HeLa cells with cationic lipids, to allow its transient expression. Cytotoxicities of 1-beta-D-arabinofuranosylcytosine, 5-fluorodeoxyuridine, and 1-(2-deoxy-2-methylene-beta-D-erythro-pentofuranosyl)cytosine are increased by the deoxynucleoside kinase gene. The combination of the transient expression of the Drosophila deoxynucleoside kinase gene and these nucleoside analogs is a candidate for suicide gene therapy [Kamiya 2006]; expressed in Escherichia coli K-12 cells [Betham 2010]; expression in HeLa cells from replicating plasmid, using pYK-CMV-luc, pCMV-dNK-T, and pCMV-dNK, is highly cytotoxic and causes cell death without help of nucleoside analogues. Caspase 3/7 activities are not enhanced by transfection of the Dm-dNK gene on a replicating plasmid [Ito 2010]
Cloning in Drosophila melanogaster: gene dnk, isolated from a phage library, DNA and amino acid sequence determination and analysis, recombinant expression of randomly mutated genes for deoxyribonucleoside kinase in Escherichia coli strain BL21, recombinant expression of catalytically active His10-tagged mutant 4 enzyme in Spodoptera frugiperda SF9 cells [Kamiya 2016]; heterologous expression of Drosophila melanogaster enzyme Dm-dNK increases the sensitivity of cancer cells to several cytotoxic nucleoside analogues, recombinant expression of GFP-tagged mutant and wild-type enzymes in TK-1-deficient osteosarcoma cells. dThd kinase activities increased about 40fold in the cells expressing the nuclear dNK-GFP and about 35fold in the cells expressing the mitochondrial mito-dNK-GFP, compared with the untransduced parent cells [Jiang 2015]; the enzyme with a deletion of the last 20 amino acid residues is expressed in MCF-7-R cells [Fatima 2019]; expressed in human keloid fibroblasts [Sun 2018]; expressed in MDA-MB-231 and MDA-MB-231R cells [Zhao 2020]; expressed in Escherichia coli BL21(DE3) cells [Chen 2017]
Purification in Drosophila melanogaster: recombinant enzyme [Munch-Petersen 2000]; recombinant C-terminally His8-tagged wild-type and mutant enzymes from Escherichia coli strain BL21 by nickel affinity chromatography [Knecht 2002a]; recombinant wild-type and mutant GST-fusion enzymes from Escherichia coli by glutathione affinity chromatography [Solaroli 2003]; recombinant C-terminally His8-tagged enzyme from Escherichia coli strain BL21 by nickel affinity chromatography, the His-tag is cleaved off by thrombin [Knecht 2002b]; recombinant wild-type and mutant enzymes as glutathione-S-transferase fusion proteins from Escherichia coli by glutathione affinity chromatography [Solaroli 2004]; recombinant His10-tagged enzyme from Spodoptera frugiperda SF9 cells by nickel affinity chromatography and gel filtration [Kamiya 2016]; chelating Sepharose column chromatography and Superdex S200 gel filtration [Chen 2017]
Application in Drosophila melanogaster: agriculture (multifunctional deoxynucleoside kinase of insect cells is a target for development of new highly selective insecticidial drugs) [Balzarini 2000]; medicine (the enzyme can be used as a suicide gene in combined gene/chemotherapy treatment of cancer) [Zheng 2001, Solaroli 2004]; medicine (enzyme with increased specificity towards certain analogues can be used as a suicide gene in combined gene/chemotherapy treatment of cancer) [Eriksson 2002]; synthesis (enzyme can be utilized in industrial large-scale production of dNTPs and analogues, used for DNA synthetic reactions, giving a higher yield and less toxic byproducts compared to chemical processes) [Eriksson 2002]; medicine (the enzyme activates a number of medically important nucleoside analogues) [Johansson 2001]; medicine (transduced deoxyribonucleoside kinases can be used to kill recipient cells in combination with nucleoside prodrugs) [Knecht 2007]; medicine (mitochondrial targeting of Dm-dNK facilitates nucleoside and nucleoside analog phosphorylation and could be used as a strategy to enhance the efficacy of nucleoside analog phosphorylation and concomitantly their cytostatic potential) [Solaroli 2007]; medicine (mitochondrial targeting of multisubstrate nucleoside kinase facilitates nucleoside and nucleoside analog phosphorylation and could be used as a strategy to enhance the efficacy of nucleoside analog phosphorylation and concomitantly their cytostatic potential) [Solaroli 2007]; medicine (deoxynucleoside kinase gene is introduced into HeLa cells with cationic lipids, to allow its transient expression. Cytotoxicities of 1-beta-D-arabinofuranosylcytosine, 5-fluorodeoxyuridine, and 1-(2-deoxy-2-methylene-beta-D-erythro-pentofuranosyl)cytosine are increased by the deoxynucleoside kinase gene. The combination of the transient expression of the Drosophila deoxynucleoside kinase gene and these nucleoside analogs is a candidate for suicide gene therapy) [Kamiya 2006]; synthesis (the cross-linked DmdNK preparation is used for the preparative synthesis of arabinosyladenine monophosphate (ara-AMP) and fludarabine monophosphate (FaraAMP)) [Serra 2014]; medicine (suicide gene dmdnk in several cancer cell lines, overview. In vivo testing in a xenograft model for breast cancer, both wild-type DmdNK and mutants of DmdNK are combined with gemcitabine (dFdC, 2',2'-difluoro-deoxycytidine) as the NA prodrug and a positive effect of decreasing tumor volume and increased survival time) [Slot Christiansen 2015]
Application in Drosophila melanogaster: DmdNK broad substrate specificity and fast turnover rate make it an interesting candidate for suicide gene therapy, as well as in numerous biotechnological applications [Slot Christiansen 2015]; medicine (possible use of this enzyme as a suicide gene in vitro and in vivo) [Jiang 2015]; medicine (the recombinant enzyme is used to sensitize human cancer cell lines to gemcitabine) [Fatima 2019]; medicine (lentivirusx1emediated Drosophila melanogaster deoxyribonucleoside kinase combined with (E)-5-(2-bromovinyl)-2'-deoxyuridine or 1-beta-D-arabinofuranosylthymine therapy may be effective in treating keloid fibroblasts) [Sun 2018]; medicine (the enzyme is a potential candidate for reversing acquired gemcitabine resistance in triplex1enegative breast cancer cells, which may form the basis of strategies for the treatment of patients with drugx1eresistant triplex1enegative breast cancer) [Zhao 2020]
Names used in Drosophila melanogaster: Dm-dNK [Zheng 2001, Knecht 2007, Solaroli 2007, Ito 2010, Kamiya 2016, Jiang 2015]; dNK [Krawiec 2003a, Mikkelsen 2003, Eriksson 2002, Knecht 2002a, Solaroli 2003, Welin 2005, Piskur 2004, Knecht 2002b, Johansson 2001, Krawiec 2003b, Solaroli 2004, Legent 2006, Knecht 2009, Betham 2010, Slot Christiansen 2015, Fatima 2019, Sun 2018, Zhao 2020, Chen 2017]; deoxyribonucleoside kinase [Mikkelsen 2003, Solaroli 2004, Ito 2010, Fatima 2019, Sun 2018, Zhao 2020]; the enzyme belongs to the thymidine kinase 2-like, i.e. TK2-like, family of enzymes [Eriksson 2002, Piskur 2004, Knecht 2002b]; multisubstrate deoxyribonucleoside kinase [Eriksson 2002, Knecht 2002a, Solaroli 2003, Knecht 2002b, Solaroli 2007, Kamiya 2016]; nucleoside triphosphate: deoxyribonucleoside 5'-phosphotransferase [Eriksson 2002]; DmdNK [Jordheim 2006, Serra 2014, Slot Christiansen 2015]; multi-substrate deoxyribonucleoside kinase [Jiang 2015]
pH Optimum in Drosophila melanogaster: 8 assay at [Kamiya 2016]

Protein in Bombyx mori: studied in [Eriksson 2002]; Q9BKL3 (putative) [Knecht 2002b]; Q9BKL3 (gene dnk) [Slot Christiansen 2015]
Reaction and mechanism in Bombyx mori: ATP + a 2'-deoxyribonucleoside = ADP + a 2'-deoxyribonucleoside 5'-phosphate (positive cooperativity mechanism, substrate and nucleotide interactions and binding sites, overview) [Eriksson 2002]
Natural substrates and products in Bombyx mori: ATP + 2'-deoxyadenosine -> ADP + 2'-deoxyadenosine 5'-phosphate [Slot Christiansen 2015]; ATP + 2'-deoxycytidine -> ADP + 2'-deoxycytidine 5'-phosphate [Slot Christiansen 2015]; ATP + 2'-deoxyguanosine -> ADP + 2'-deoxyguanosine 5'-phosphate [Slot Christiansen 2015]; ATP + 2'-deoxyribonucleoside -> ADP + 2'-deoxyribonucleoside 5'-phosphate [Slot Christiansen 2015]; ATP + 2'-deoxythymidine -> ADP + 2'-deoxythymidine 5'-phosphate [Slot Christiansen 2015]; the multisubstrate kinase from Bombyx mori (BmdNK) prefers pyrimidines [Slot Christiansen 2015]
Substrates and products in Bombyx mori: substrate specificity, no activity with purine ribonucleosides and dideoxynucleosides [Eriksson 2002]; ATP + 1-beta-D-arabinofuranosylcytosine -> ADP + 1-beta-D-arabinofuranosylcytosine 5'-phosphate [Knecht 2002b]; ATP + 1-beta-D-arabinofuranosylthymine -> ADP + 1-beta-D-arabinofuranosylthymine 5'-phosphate [Knecht 2002b]; ATP + 2',3'-didehydro-3'-deoxythymidine -> ADP + 2',3'-didehydro-3'-deoxythymidine 5'-phosphate [Knecht 2002b]; ATP + 2',3'-dideoxycytidine -> ADP + 2',3'-dideoxycytidine 5'-phosphate [Knecht 2002b]; ATP + 2',3'-dideoxythymidine -> ADP + 2',3'-dideoxythymidine 5'-phosphate [Knecht 2002b]; ATP + 2'-deoxyadenosine -> ADP + 2'-deoxyadenosine 5'-phosphate [Knecht 2002b]; ATP + 2'-deoxycytidine -> ADP + 2'-deoxycytidine 5'-phosphate [Knecht 2002b]; ATP + 2'-deoxyguanosine -> ADP + 2'-deoxyguanosine 5'-phosphate [Knecht 2002b]; ATP + 2'-deoxythymidine -> ADP + 2'-deoxythymidine 5'-phosphate (high activity) [Knecht 2002b]; ATP + 2-chloro-2'-deoxyadenosine -> ADP + 2-chloro-2'-deoxyadenosine 5'-phosphate (high activity) [Knecht 2002b]; ATP + 3'-azido-2',3'-didehydro-3'-deoxythymidine -> ADP + 3'-azido-2',3'-didehydro-3'-deoxythymidine 5'-phosphate (low activity) [Knecht 2002b]; ATP + 3'-deoxyadenosine -> ADP + 3'-deoxyadenosine 5'-phosphate [Knecht 2002b]; ATP + 5-fluoro-2'-deoxyuridine -> ADP + 5-fluoro-2'-deoxyuridine 5'-phosphate (high activity) [Knecht 2002b]; ATP + 9-beta-D-arabinofuranosyladenine -> ADP + 9-beta-D-arabinofuranosyladenine 5'-phosphate [Knecht 2002b]; ATP + aciclovir -> ADP + aciclovir phosphate [Knecht 2002b]; ATP + cytidine -> ADP + cytidine 5'-phosphate [Knecht 2002b]; ATP + deoxyuridine -> ADP + deoxyuridine 5'-phosphate (best substrate) [Knecht 2002b]; ATP + fludarabine -> ADP + fludarabine phosphate [Knecht 2002b]; ATP + stavudine -> ADP + stavudine phosphate (anti-HIV nucleoside analogue) [Knecht 2002b]; ATP + uridine -> ADP + uridine 5'-phosphate (low activity) [Knecht 2002b]; substrate specificity, no activity with 2-deoxyribose, dideoxyadenosine, dideoxyguanosine, adenosine, and guanosine [Knecht 2002b]; ATP + 2'-deoxyadenosine -> ADP + 2'-deoxyadenosine 5'-phosphate (2.7% of the activity with 2'-deoxycytidine) [Slot Christiansen 2015]; ATP + 2'-deoxycytidine -> ADP + 2'-deoxycytidine 5'-phosphate (best substrate) [Slot Christiansen 2015]; ATP + 2'-deoxyguanosine -> ADP + 2'-deoxyguanosine 5'-phosphate (0.5% of the activity with 2'-deoxycytidine) [Slot Christiansen 2015]; ATP + 2'-deoxythymidine -> ADP + 2'-deoxythymidine 5'-phosphate (65% of the activity with 2'-deoxycytidine) [Slot Christiansen 2015]
Substrates and products in Bombyx mori: substrate binding of non-TK1-like dNKs, overview [Slot Christiansen 2015]
Cofactors in Bombyx mori: ATP [Knecht 2002b, Slot Christiansen 2015]
Metals and ions in Bombyx mori: Mg2+ (dependent on) [Eriksson 2002]; Mg2+ [Knecht 2002b]; Mg2+ (required) [Slot Christiansen 2015]
Inhibitors (-) in Bombyx mori: dTTP (competitive versus ATP, feedback inhibition) [Eriksson 2002, Knecht 2002b]; no inhibition by dNTPs other than dTTP [Eriksson 2002, Knecht 2002b]
Ki in Bombyx mori: inhibition kinetics, overview [Knecht 2002b]
KM in Bombyx mori: positive cooperativity with all 4 natural deoxyribonucleosides, no hyperbolic Michaelis-Menten substrate kinetics [Eriksson 2002]; kinetics [Knecht 2002b]; 0.0014 mM for ATP [Knecht 2002b]; 0.0061 mM for 2'-deoxycytidine [Knecht 2002b]; 0.0153 mM for 2'-deoxythymidine [Knecht 2002b]; 0.429 mM for 2'-deoxyguanosine [Knecht 2002b]; 0.501 mM for 2'-deoxyadenosine [Knecht 2002b]
Specific activity in Bombyx mori: substrate specificity [Knecht 2002b]
Function in Bombyx mori: evolution (evolution of dNKs, overview. The two families of dNKs, the TK1-like kinases and the non-TK1-like kinases, have overall unique monomer structures and only share significant protein sequence similarity at the Ploop, a glycine rich ATP binding domain close to the N-terminus. This suggests that the two families have different evolutionary origins. The insect dNK is a non-TK1 like kinase) [Slot Christiansen 2015]; structure of non-TK1 like kinases, overview [Slot Christiansen 2015]
Localisation in Bombyx mori: no sorting signals in the amino acid sequence [Knecht 2002b]; cytosol [Slot Christiansen 2015]
Subunits in Bombyx mori: dimer [Eriksson 2002]; ternary and quarternary structure analysis, overview [Eriksson 2002]; dimer (2 * 31300, recombinant enzyme, SDS-PAGE) [Knecht 2002b]; quarternary structure determination [Knecht 2002b]
Molecular weight in Bombyx mori: 31300 Da (2 * 31300, recombinant enzyme, SDS-PAGE) [Knecht 2002b]; 64400 Da (recombinant enzyme, gel filtration) [Knecht 2002b]; 69300 Da (recombinant enzyme, native PAGE) [Knecht 2002b]
Cloning in Bombyx mori: DNA and amino acid sequence determination and analysis, phylogenetic analysis, expression as C-terminally His8-tagged protein in Escherichia coli strain BL21 [Knecht 2002b]
Purification in Bombyx mori: recombinant C-terminally His8-tagged enzyme from Escherichia coli strain BL21 by nickel affinity chromatography [Knecht 2002b]
Application in Bombyx mori: medicine (enzyme with increased specificity towards certain analogues can be used as a suicide gene in combined gene/chemotherapy treatment of cancer) [Eriksson 2002]; synthesis (enzyme can be utilized in industrial large-scale production of dNTPs and analogues, used forDNA synthetic reactions, giving a higher yield and less toxic byproducts compared to chemical processes) [Eriksson 2002]
Names used in Bombyx mori: dNK [Eriksson 2002, Knecht 2002b, Slot Christiansen 2015]; the enzyme belongs to the thymidine kinase 2-like, i.e. TK2-like, family of enzymes [Eriksson 2002, Knecht 2002b]; multisubstrate deoxyribonucleoside kinase [Eriksson 2002, Knecht 2002b]; BmdNK [Slot Christiansen 2015]

References:
[Munch-Petersen 1998a] Munch-Petersen, B.; Piskur, J.; Sondergaard, L. The single deoxynucleoside kinase in Drosophila melanogaster, Dm-dNK, is multifunctional and differs from the mammalian deoxynucleoside kinases (1998), Adv. Exp. Med. Biol., 431, 465-469.
[Munch-Petersen 1998b] Munch-Petersen, B.; Piskur, J.; Sondergaard, L. Four deoxynucleoside kinase activities from Drosophila melanogaster are contained within a single monomeric enzyme, a new multifunctional deoxynucleoside kinase (1998), J. Biol. Chem., 273, 3926-3931.
[Johansson 1999] Johansson, M.; van Rompay, A.R.; Degreve, B.; Balzarini, J.; Karlsson, A. Cloning and characterization of the multisubstrate deoxyribonucleoside kinase of Drosophila melanogaster (1999), J. Biol. Chem., 274, 23814-23819.
[Munch-Petersen 2000] Munch-Petersen, B.; Knecht, W.; Lenz, C.; Sondergaard, L.; Piskur, J. Functional expression of a multisubstrate deoxyribonucleoside kinase from Drosophila melanogaster and its C-terminal deletion mutants (2000), J. Biol. Chem., 275, 6673-6679.
[Balzarini 2000] Balzarini, J.; Degreve, B.; Hatse, S.; De Clercq, E.; Breuer, M.; Johansson, M.; Huybrechts, R.; Karlsson, A. The multifunctional deoxynucleoside kinase of insect cells is a target for the development of new insecticides (2000), Mol. Pharmacol., 57, 811-819.
[Zheng 2001] Zheng, X.; Johansson, M.; Karlsson, A. Nucleoside analog cytotoxicity and bystander cell killing of cancer cells expressing Drosophila melanogaster deoxyribonucleoside kinase in the nucleus or cytosol (2001), Biochem. Biophys. Res. Commun., 289, 229-233.
[Krawiec 2003a] Krawiec, K.; Kierdaszuk, B.; Shugar, D. Inorganic tripolyphosphate (PPP(i)) as a phosphate donor for human deoxyribonucleoside kinases (2003), Biochem. Biophys. Res. Commun., 301, 192-197.
[Mikkelsen 2003] Mikkelsen, N.E.; Johansson, K.; Karlsson, A.; Knecht, W.; Andersen, G.; Piskur, J.; Munch-Petersen, B.; Eklund, H. Structural basis for feedback inhibition of the deoxyribonucleoside salvage pathway: studies of the Drosophila deoxyribonucleoside kinase (2003), Biochemistry, 42, 5706-5712.
[Eriksson 2002] Eriksson, S.; Munch-Petersen, B.; Johansson, K.; Eklund, H. Structure and function of cellular deoxyribonucleoside kinases (2002), Cell. Mol. Life Sci., 59, 1327-1346.
[Knecht 2002a] Knecht, W.; Sandrini, M.P.; Johansson, K.; Eklund, H.; Munch-Petersen, B.; Piskur, J. A few amino acid substitutions can convert deoxyribonucleoside kinase specificity from pyrimidines to purines (2002), Embo J., 21, 1873-1880.
[Solaroli 2003] Solaroli, N.; Bjerke, M.; Amiri, M.H.; Johansson, M.; Karlsson, A. Active site mutants of Drosophila melanogaster multisubstrate deoxyribonucleoside kinase (2003), Eur. J. Biochem., 270, 2879-2884.
[Welin 2005] Welin, M.; Skovgaard, T.; Knecht, W.; Zhu, C.; Berenstein, D.; Munch-Petersen, B.; Piskur, J.; Eklund, H. Structural basis for the changed substrate specificity of Drosophila melanogaster deoxyribonucleoside kinase mutant N64D (2005), FEBS J., 272, 3733-3742.
[Piskur 2004] Piskur, J.; Sandrini, M.P.B.; Knecht, W.; Munch-Petersen, B. Animal deoxyribonucleoside kinases: 'forward' and 'retrograde' evolution of their substrate specificity (2004), FEBS Lett., 560, 3-6.
[Knecht 2002b] Knecht, W.; Petersen, G.E.; Munch-Petersen, B.; Piskur, J. Deoxyribonucleoside kinases belonging to the thymidine kinase 2 (TK2)-like group vary significantly in substrate specificity, kinetics and feed-back regulation (2002), J. Mol. Biol., 315, 529-540.
[Johansson 2001] Johansson, K.; Ramaswamy, S.; Ljungcrantz, C.; Knecht, W.; Piskur, J.; Munch-Petersen, B.; Eriksson, S.; Eklund, H. Structural basis for substrate specificities of cellular deoxyribonucleoside kinases (2001), Nat. Struct. Biol., 8, 616-620.
[Krawiec 2003b] Krawiec, K.; Kierdaszuk, B.; Kalinichenko, E.N.; Rubinova, E.B.; Mikhailopulo, I.A.; Eriksson, S.; Munch-Petersen, B.; Shugar, D. Ability of adenosine-2'(3')-deoxy-3'(2')-triphosphates and related analogues to replace ATP as phosphate donor for all human and Drosphila melanogaster deoxyribonucleoside kinases (2003), Nucleosides Nucleotides Nucleic Acids, 22, 1525-1529.
[Solaroli 2004] Solaroli, N.; Bjerke, M.; Johansson, M.; Karlsson, A. Investigation of the substrate recognition of Drosophila melanogaster nucleoside kinase by site directed mutagenesis (2004), Nucleosides Nucleotides Nucleic Acids, 23, 1527-1529.
[Jordheim 2006] Jordheim, L.P.; Galmarini, C.M.; Dumontet, C. Gemcitabine resistance due to deoxycytidine kinase deficiency can be reverted by fruitfly deoxynucleoside kinase, DmdNK, in human uterine sarcoma cells (2006), Cancer Chemother. Pharmacol., 58, 547-554.
[Legent 2006] Legent, K.; Mas, M.; Dutriaux, A.; Bertrandy, S.; Flagiello, D.; Delanoue, R.; Piskur, J.; Silber, J. In vivo analysis of Drosophila deoxyribonucleoside kinase function in cell cycle, cell survival and anti-cancer drugs resistance (2006), Cell Cycle, 5, 740-749.
[Egeblad-Welin 2007] Egeblad-Welin, L.; Sonntag, Y.; Eklund, H.; Munch-Petersen, B. Functional studies of active-site mutants from Drosophila melanogaster deoxyribonucleoside kinase. Investigations of the putative catalytic glutamate-arginine pair and of residues responsible for substrate specificity (2007), FEBS J., 274, 1542-1551.
[Knecht 2007] Knecht, W.; Rozpedowska, E.; Le Breton, C.; Willer, M.; Gojkovic, Z.; Sandrini, M.P.; Joergensen, T.; Hasholt, L.; Munch-Petersen, B.; Piskur, J. Drosophila deoxyribonucleoside kinase mutants with enhanced ability to phosphorylate purine analogs (2007), Gene Ther., 14, 1278-1286.
[Gerth 2007] Gerth, M.L.; Lutz, S. Non-homologous recombination of deoxyribonucleoside kinases from human and Drosophila melanogaster yields human-like enzymes with novel activities (2007), J. Mol. Biol., 370, 742-751.
[Solaroli 2007] Solaroli, N.; Zheng, X.; Johansson, M.; Balzarini, J.; Karlsson, A. Mitochondrial expression of the Drosophila melanogaster multisubstrate deoxyribonucleoside kinase (2007), Mol. Pharmacol., 72, 1593-1598.
[Kamiya 2006] Kamiya, H.; Ochiai, H.; Harashima, H.; Ito, M.; Matsuda, A. Transient expression of Drosophila melanogaster deoxynucleoside kinase gene enhances cytotoxicity of nucleoside analogs (2006), Nucleosides Nucleotides Nucleic Acids, 25, 553-560.
[Mikkelsen 2008] Mikkelsen, N.E.; Munch-Petersen, B.; Eklund, H. Structural studies of nucleoside analog and feedback inhibitor binding to Drosophila melanogaster multisubstrate deoxyribonucleoside kinase (2008), FEBS J., 275, 2151-2160.
[Knecht 2009] Knecht, W.; Mikkelsen, N.E.; Clausen, A.R.; Willer, M.; Eklund, H.; Gojkovic, Z.; Piskur, J. Drosophila melanogaster deoxyribonucleoside kinase activates gemcitabine (2009), Biochem. Biophys. Res. Commun., 382, 430-433.
[Betham 2010] Betham, B.; Shalhout, S.; Marquez, V.E.; Bhagwat, A.S. Use of Drosophila deoxynucleoside kinase to study mechanism of toxicity and mutagenicity of deoxycytidine analogs in Escherichia coli (2010), DNA Repair, 9, 153-160.
[Ito 2010] Ito, M.; Suda, Y.; Harashima, H.; Kamiya, H. Cytotoxic effect of Drosophila deoxynucleoside kinase gene on replicating plasmid in HeLa cells (2010), Biol. Pharm. Bull., 33, 1223-1227.
[Serra 2014] Serra, I.; Conti, S.; Piškur, J.; Clausen, A.; Munch-Petersen, B.; Terreni, M.; Ubiali, D. Immobilized Drosophila melanogaster deoxyribonucleoside kinase (DmdNK) as a high performing biocatalyst for the synthesis of purine arabinonucleotides (2014), Adv. Synth. Catal., 356, 563-570.
[Kamiya 2016] Kamiya, H.; Ito, M.; Nishi, K.; Harashima, H.; J. Biotechnol. 228, 52-57 (2016) In vivo selection of active deoxyribonucleoside kinase by a mutagenic nucleoside analog
[Slot Christiansen 2015] Slot Christiansen, L.; Munch-Petersen, B.; Knecht, W. Non-viral deoxyribonucleoside kinases - diversity and practical use (2015), J. Genet. Genomics, 42, 235-248.
[Jiang 2015] Jiang, H.; Zhao, L.; Dong, X.; He, A.; Zheng, C.; Johansson, M.; Karlsson, A.; Zheng, X. Tanshinone IIA enhances bystander cell killing of cancer cells expressing Drosophila melanogaster deoxyribonucleoside kinase in nuclei and mitochondria (2015), Oncol. Rep., 34, 1487-1493.
[Fatima 2019] Fatima, M.; Ahmed, M.; Batool, F.; Riaz, A.; Ali, M.; Munch-Petersen, B.; Mutahir, Z. Recombinant deoxyribonucleoside kinase from Drosophila melanogaster can improve gemcitabine based combined gene/chemotherapy for targeting cancer cells (2019), Bosn. J. Basic Med. Sci., 19, 342-349 .
[Sun 2018] Sun, Y.; Jiang, H.; Gu, M.; Zheng, X. Efficacy of lentivirus-mediated Drosophila melanogaster deoxyribonucleoside kinase combined with (E)-5-(2-bromovinyl)-2'-deoxyuridine or 1-beta-D-arabinofuranosylthymine therapy in human keloid fibroblasts (2018), Mol. Med. Rep., 18, 1660-1665 .
[Zhao 2020] Zhao, Y.; Jiang, H.; Gu, M.; Zu, C.; Zheng, X. Gemcitabine resistance in triple-negative breast cancer cells can be reverted by Drosophila melanogaster deoxyribonucleoside kinase in the nucleus or cytosol (2020), Oncol. Lett., 20, 247 .
[Chen 2017] Chen, F.; Zhang, Y.; Daugherty, A.B.; Yang, Z.; Shaw, R.; Dong, M.; Lutz, S.; Benner, S.A. Biological phosphorylation of an unnatural base pair (UBP) using a Drosophila melanogaster deoxynucleoside kinase (DmdNK) mutant (2017), PLoS ONE, 12, e0174163 .